MNXR122642: reaction in the MetaNetX namespace

Reaction: 1,4-naphthoquinone + a reduced two electron carrier + O2 = juglone + Acceptor + H2O
Not balanced or not checked.
Compounds:
- 1,4-naphthoquinone (MNXM1363365; chebi:27418), C10H6O2, charge 0, SMILES O=C1C=CC(=O)C2=CC=CC=C12
- a reduced two electron carrier (MNXM36; metacycM:Donor-H2), H4*, charge 0, SMILES [H][*]([H])([H])[H]
- O2 (MNXM735438; chebi:15379), O2, charge 0, SMILES O=O
- juglone (MNXM3626; chebi:15794), C10H6O3, charge 0, SMILES O=C1C=CC(=O)C2=C(O)C=CC=C12
- Acceptor (MNXM8975; keggC:C00028)
- H2O (WATER; mnx:WATER), H2O, charge 0, SMILES [H]O[H]
EC numbers: 1.14.99

The same reaction in each source database:
- MetaCyc RXN-9099: 1,4-naphthoquinone + dioxygen + a reduced two electron carrier => juglone + H2O + an oxidized electron carrier
- ModelSEED rxn46868: O2 + 1,4-Naphthoquinone + Donor-H2 = H2O + Juglone + Acceptor
